Protein lipoylation via endogenous pathway in Leifsonia xyli subsp. xyli (strain CTCB07)

Class: Protein modification

Sub-pathway: protein N(6)-(lipoyl)lysine from octanoyl-[acyl-carrier-protein]
Step 1 of 2: Octanoyltransferase, gene lipB (Lxx10110), UniProt Q6AFG6, EC 2.3.1.181
  octanoyl-[ACP] + L-lysyl-[protein] = N(6)-octanoyl-L-lysyl-[protein] + holo-[ACP] + H(+) [RHEA:17665]
  Location: Cytoplasm
  Function: Catalyzes the transfer of endogenously produced octanoic acid from octanoyl-acyl-carrier-protein onto the lipoyl domains of lipoate-dependent enzymes. Lipoyl-ACP can also act as a substrate although octanoyl-ACP is likely to be the physiological substrate.
  Evidence for the pathway: by sequence model
Step 2 of 2: Lipoyl synthase, gene lipA (Lxx10130), UniProt Q6AFG7, EC 2.8.1.8
  [[Fe-S] cluster scaffold protein carrying a second [4Fe-4S](2+) cluster] + N(6)-octanoyl-L-lysyl-[protein] + 2 oxidized [2Fe-2S]-[ferredoxin] + 2 S-adenosyl-L-methionine + 4 H(+) = [[Fe-S] cluster scaffold protein] + N(6)-[(R)-dihydrolipoyl]-L-lysyl-[protein] + 4 Fe(3+) + 2 hydrogen sulfide + 2 5'-deoxyadenosine + 2 L-methionine + 2 reduced [2Fe-2S]-[ferredoxin] [RHEA:16585]
  Cofactors: [4Fe-4S] cluster
  Location: Cytoplasm
  Function: Catalyzes the radical-mediated insertion of two sulfur atoms into the C-6 and C-8 positions of the octanoyl moiety bound to the lipoyl domains of lipoate-dependent enzymes, thereby converting the octanoylated domains into lipoylated derivatives.
  Evidence for the pathway: by sequence model
